PLN
Organism: Homo sapiens

Complexes listed under this subunit:
Cardiac phospholamban complex: PLN x5 [ComplexPortal, PDB; PMID 14755292, 16043693, 26673394; PDB:1zll, PDB:1ZLL, PDB:2hyn]